Organism: Pyrococcus furiosus (strain ATCC 43587 / DSM 3638 / JCM 8422 / Vc1)

Sub-pathway: GMP from XMP (L-Gln route)
Step 1 of 1: GMP synthase [glutamine-hydrolyzing] subunit A, gene guaAA (PF1515), UniProt Q8U0R9, EC 6.3.5.2
  XMP + L-glutamine + ATP + H2O = GMP + L-glutamate + AMP + diphosphate + 2 H(+) [RHEA:11680]
  Function: Catalyzes the synthesis of GMP from XMP.
  Evidence for the pathway: by sequence model
Step 1 of 1: GMP synthase [glutamine-hydrolyzing] subunit B, gene guaAB (PF1516), UniProt Q8U0R8, EC 6.3.5.2
  XMP + L-glutamine + ATP + H2O = GMP + L-glutamate + AMP + diphosphate + 2 H(+) [RHEA:11680]
  Function: Catalyzes the synthesis of GMP from XMP.

Pathway: GMP biosynthesis (purine metabolism) in Pyrococcus furiosus (strain ATCC 43587 / DSM 3638 / JCM 8422 / Vc1).
